Cyclooxygenase (COX) pathway and prostaglandin E2 (PGE2) signaling
Treatment of actinic keratosis through inhibition of cyclooxygenase‐2: Potential mechanism of action of diclofenac sodium 3% in hyaluronic acid 2.5%. Gareth J. Thomas, et al. Dermatol Ther. 2019 May-Jun;32(3):e12800. PMC6767532, F1

The cyclooxygenase (COX) pathway and prostaglandin E2 (PGE2) signaling. 15‐PGDH, 15‐hydroxyprostaglandin dehydrogenase; AA, arachidonic acid; AC, adenylate cyclase; Ca2+, calcium; cAMP, cyclic adenosine monophosphate; cPGES, cytosolic PGE2 synthase; COX‐1, cyclooxygenase 1; COX‐2, cyclooxygenase 2; EP1, EP2, EP3 and EP4, PGE2 receptor‐1, ‐2, ‐3, and ‐4; G1, G4 and G5, G‐protein receptor‐1, ‐4, and ‐5; mPGES 1 & 2, microsomal prostaglandin E synthase‐1 and ‐2; NSAIDs, non‐steroidal anti‐inflammatory drugs; PGD2, prostaglandin D2; PGE2, prostaglandin E2; PGES, prostaglandin E synthase; PGF2α, prostaglandin F2α; PGH2, prostaglandin H2

Text mining of the figure suggests these Homo sapiens genes: MT-CO1, PGD, PGF
